Pathway figure: Possible regulatory interactions between son and components of the Notch signaling pathway at the wing dorsal-ventral boundary
Paper: Son of Notch, a Winged-helix Gene Involved in Boundary Formation in the Drosophila Wing. Eungsik Park, et al. IUBMB Life. ;59(12):781-790. PMC2258214, Figure 8
Automatic matches of the figure's words to Homo sapiens gene names (unchecked): SON, SRRT, NOTCH3, NOTCH1, NOTCH4, NOTCH2, CUX1

Caption: Possible regulatory interactions between son and components of the Notch signaling pathway at the wing dorsal-ventral boundary. The interactions involving son are hypothesized based on the results presented in this study. Previously known direct interactions are indicated with solid arrows.
